Automatic matches of the figure's words to Homo sapiens gene names (unchecked): BCR, LYN, BLNK, PTEN, BTK, PLCG2, GAB1, SYK, FOXP1, CD22, MYB, MYC, CD19

Caption: In B cells, the balance of BCR activation initiation, amplitude and duration can be influenced by a specific immunoglobulin structure, adaptor molecules (e.g. GAB1, BLNK), kinases (e.g. LYN, SYK, BTK, PI3K) or phosphatases (e.g. SHIP1, SHP1 and PTEN) activity and miRNAs levels. The cell-membrane proteins depicted in red represent the "negative" BCR pathway regulators (left part of the figure), and the cell-membrane proteins depicted in green represent the "positive" regulators (right part of the figure). The role of p53→miR-34a┤FOXP1 axis during DNA damage response and BCR signalling is highlighted in bold. The regulation of miRNA targets happens at the mRNA stability and/or translation level, which is not visualized here. Direct miRNA transcription regulation by transcription factors in the nucleus is depicted. The sharp point arrow indicates activation; the blunt-end arrow indicates repression.
Paper: p53 limits B cell receptor (BCR) signalling: a new role for miR-34a and FOXP1. Katerina Cerna, et al. Oncotarget. 2018 Nov 23;9(92):36409-36410. PMC6284860, F1
Pathway figure: p53 limits B cell receptor (BCR) signalling: a new role for miR-34a and FOXP1
